18-hydroxydeoxycorticosterone
Homo sapiens, Comparative Toxicogenomics Database, MeSH C042509

18-hydroxydeoxycorticosterone results in decreased activity of protein:
- CYP11B1, CYP11B2 (PMID 11549669)

18-hydroxydeoxycorticosterone results in increased activity of protein:
- CYP11B2 (PMID 11549669)
